Organism: Homo sapiens

Regulation collected from pathway and interaction resources:
- COPS2 (COP9 signalosome complex subunit 2) activates [this gene product] [Lit-BM-17, Wang; PMID 17339334]
- Signalling regulators without a cited paper, each activates [this gene product]: ENOPH1, L1CAM, SEMA3A, SEMA7A, TBK1 [KEGG]; MAP2K4, MAP3K7, RPS6KA2, SYK [Wang]
- MYC (Myc proto-oncogene protein) induces transcription of [this gene product] [DoRothEA-A, HTRI, HTRIdb, RegNetwork, TFactS, TRED, DoRothEA confidence A; PMID 12747840]
- Binding partners, no direction known: CREBBP [HPRD, Lit-BM-17, SPIKE; PMID 11940655, 17145710]; DLST [HPRD, SPIKE; PMID 16169070]; EP300 [HINT, HPRD, Lit-BM-17, SPIKE; PMID 11073993, 11940655, 14966293, 30902546, 17145710]; FSD1 [HPRD, SPIKE; PMID 16169070]; HBA1 [HPRD, SPIKE; PMID 16169070]; JAK3 [HINT, IntAct; PMID 25852190, 32707033]; [this gene product] [HINT, HPRD, Lit-BM-17; PMID 35915257, 16169070, 23414517]; TP53 [HPRD, SPIKE; PMID 14966293]; TTLL10 [IntAct, SPIKE; PMID 18331838]

Intercellular roles and location: intracellular, ligand

Target: NAP1L1
Identifier: P55209
Protein name: Nucleosome assembly protein 1-like 1